Organism: Bos taurus
Type: enzyme
EC: 3.1.3.1, 3.9.1.1, 3.1.3.75
General function: Inorganic ion transport and metabolism
Specific function: This isozyme may play a role in skeletal mineralization.

Reactions
Pyridoxine 5'-phosphate + Water => Pyridoxine + Hydrogen phosphate

Associated metabolites
Magnesium

Protein: Alkaline phosphatase, tissue-nonspecific isozyme (gene ALPL, UniProt P09487, BMDBP00463)